# HIPK2 (homeodomain interacting protein kinase 2)

Organism: Homo sapiens
Source: Phospho.ELM

Substrates and sites (3):
- PML (PML nuclear body scaffold): S38 TPSEGRQPSPSPSPTERAPAS; PMID 19015637
- CBX4 (chromobox 4): T495 PPSSLQVKPETPASAAVAVAA; PMID 17018294
- TP53 (tumor protein p53): S46 PSQAMDDLMLSPDDIEQWFTE; PMID 16729035, 11780126
